cyclo[(Z)-alpha,beta-didehydrophenylalanyl-L-leucyl] (cpd32362) in ModelSEED biochemistry

formula C15H18N2O2, charge 0, mass 258.319; SMILES CC(C)CC1NC(=O)/C(=C/c2ccccc2)NC1=O; InChIKey JYJCBJDZVMKEFV-LCYFTJDESA-N

MetaCyc CPD-15207

Formed in:
- O2 + Cyclo(L-leucyl-L-phenylalanyl) => H2O2 + cyclo[(Z)-alpha,beta-didehydrophenylalanyl-L-leucyl] (rxn42134)
Consumed in:
- O2 + cyclo[(Z)-alpha,beta-didehydrophenylalanyl-L-leucyl] <=> H2O2 + H+ + Albonoursin (rxn48564)